Arginine and Proline Metabolism in Escherichia coli SE15
Subsystem of iECSF_1327, a genome-scale metabolic model of Escherichia coli SE15. It holds 41 reactions and 39 genes.

- S-Adenosyl-L-methionine + H+ => S-Adenosylmethioninamine + CO2 in the cytosol. Adenosylmethionine decarboxylase (EC 4.1.1.50), encoded by ECSF_0133.
- 1,5-Diaminopentane + S-Adenosylmethioninamine => 5-Methylthioadenosine + H+ + N-3-aminopropyl-1,5-diaminopentane in the cytosol. Aminopropylcadaverine synthase (EC 2.5.1.16), encoded by ECSF_0134.
- 5-Methylthioadenosine + H2O => 5-Methylthio-D-ribose + Adenine in the cytosol. Methylthioadenosine nucleosidase (EC 3.2.2.9, 3.2.2.16), encoded by ECSF_0176.
- S-Adenosylmethioninamine + Putrescine => 5-Methylthioadenosine + H+ + Spermidine in the cytosol. Spermidine synthase (EC 2.5.1.16), encoded by ECSF_0134.
- ATP + Reduced glutathione + Spermidine => ADP + Glutathionylspermidine + H+ + Phosphate in the cytosol. Glutathionylspermidine synthetase (EC 6.3.1.8, 6.3.1.9), encoded by ECSF_2819.
- Glutathionylspermidine + H2O => Reduced glutathione + Spermidine in the cytosol. Glutathionylspermidine amidase (EC 3.5.1.-, 3.5.1.78), encoded by ECSF_2819.
- Acetyl-CoA + Spermidine => N1-Acetylspermidine + CoA + H+ in the cytosol. Spermidine acetyltransferase (EC 2.3.1.57), encoded by ECSF_1443.
- Acetyl-CoA + Spermidine => CoA + H+ + N8-Acetylspermidine in the cytosol. Spermidine acetyltransferase (N8) (EC 2.6.1.29, 2.3.1.57), encoded by ECSF_1443.
- N2-Acetyl-L-ornithine + H2O => Acetate + Ornithine in the cytosol. Acetylornithine deacetylase (EC 3.5.1.16, 3.5.1.14), encoded by ECSF_3818.
- Carbamoyl phosphate + Ornithine <=> L-Citrulline + H+ + Phosphate in the cytosol. Ornithine carbamoyltransferase (EC 2.1.3.3), encoded by ECSF_4142.
- L-Aspartate + ATP + L-Citrulline => AMP + N(omega)-(L-Arginino)succinate + H+ + Diphosphate in the cytosol. Argininosuccinate synthase (EC 6.3.4.5), encoded by ECSF_3005.
- N(omega)-(L-Arginino)succinate <=> L-Arginine + Fumarate in the cytosol. Argininosuccinate lyase (EC 4.3.2.1), encoded by ECSF_3821.
- L-Arginine + H+ => Agmatine + CO2 in the cytosol. Arginine decarboxylase (EC 4.1.1.19), encoded by ECSF_3997.
- Agmatine + H2O => Putrescine + Urea in the cytosol. Agmatinase (EC 3.5.3.11), encoded by ECSF_2735.
- 2-Oxoglutarate + Putrescine => 4-Aminobutanal + L-Glutamate in the cytosol. Putrescine Transaminase (EC 2.6.1.29, 2.6.1.82), encoded by ECSF_2916.
- 4-Aminobutanal + H2O + NAD+ => 4-Aminobutanoate + 2 H+ + NADH in the cytosol. Aminobutyraldehyde dehydrogenase (EC 1.2.1.19, 1.2.1.3, 1.2.1.-), encoded by ECSF_1368.
- 4-Aminobutanoate + 2-Oxoglutarate => L-Glutamate + Succinic semialdehyde in the cytosol. 4-aminobutyrate transaminase (EC 2.6.1.19), encoded by ECSF_2459.
- Acetyl-CoA + L-Glutamate => N-Acetyl-L-glutamate + CoA + H+ in the cytosol. N-acetylglutamate synthase (EC 2.3.1.1), encoded by ECSF_2633.
- N-Acetyl-L-glutamate + ATP => N-Acetyl-L-glutamyl 5-phosphate + ADP in the cytosol. Acetylglutamate kinase (EC 2.7.2.8), encoded by ECSF_3820.
- N-Acetyl-L-glutamate 5-semialdehyde + NADP+ + Phosphate <=> N-Acetyl-L-glutamyl 5-phosphate + H+ + NADPH in the cytosol. N-acetyl-g-glutamyl-phosphate reductase (EC 1.2.1.38), encoded by ECSF_3819.
- N2-Acetyl-L-ornithine + 2-Oxoglutarate <=> N-Acetyl-L-glutamate 5-semialdehyde + L-Glutamate in the cytosol. Acetylornithine transaminase (EC 2.6.1.11), encoded by ECSF_1609 or ECSF_3186.
- N-Acetyl-L-glutamate 5-semialdehyde + H2O => Acetate + L-Glutamate 5-semialdehyde in the cytosol. N-acetylornithine deacetylase, encoded by ECSF_3818.
- L-Glutamate 5-semialdehyde => 1-Pyrroline-5-carboxylate + H2O + H+ in the cytosol. L-glutamate 5-semialdehyde dehydratase (spontaneous), spontaneous (no gene).
- 1-Pyrroline-5-carboxylate + 2 H2O + NAD+ => L-Glutamate + H+ + NADH in the cytosol. 1-pyrroline-5-carboxylate dehydrogenase (EC 1.5.1.12, 1.2.1.88), encoded by ECSF_0920.
- ATP + L-Glutamate => ADP + L-Glutamate 5-phosphate in the cytosol. Glutamate 5-kinase (EC 2.7.2.11), encoded by ECSF_0245.
- L-Glutamate 5-phosphate + H+ + NADPH => L-Glutamate 5-semialdehyde + NADP+ + Phosphate in the cytosol. Glutamate-5-semialdehyde dehydrogenase (EC 1.2.1.41), encoded by ECSF_0246.
- 2-keto-4-methylthiobutyrate + L-Glutamate => 2-Oxoglutarate + L-Methionine in the cytosol. 2-keto-4-methylthiobutyrate transamination (EC 2.6.1.57, 2.6.1.5), encoded by ECSF_3915.
- 2-Oxoglutarate + N2-Succinyl-L-ornithine => L-Glutamate + N2-Succinyl-L-glutamate 5-semialdehyde in the cytosol. Succinylornithine transaminase (EC 2.6.1.81), encoded by ECSF_1609.
- H2O + NAD+ + N2-Succinyl-L-glutamate 5-semialdehyde => 2 H+ + NADH + N2-Succinyl-L-glutamate in the cytosol. Succinylglutamic semialdehyde dehydrogenase (EC 1.2.1.71), encoded by ECSF_1607.
- H2O + N2-Succinyl-L-glutamate => L-Glutamate + Succinate in the cytosol. Succinylglutamate desuccinylase (EC 3.5.1.96), encoded by ECSF_1605.
- 1-Pyrroline-5-carboxylate + 2 H+ + NADPH => NADP+ + L-Proline in the cytosol. Pyrroline-5-carboxylate reductase (EC 1.5.1.2), encoded by ECSF_0347.
- FAD + L-Proline => 1-Pyrroline-5-carboxylate + FADH2 + H+ in the cytosol. Proline dehydrogenase (EC 1.5.-.-, 1.5.99.8), encoded by ECSF_0920.
- H+ + NADH + Succinic semialdehyde <=> Gamma-hydroxybutyrate + NAD+ in the cytosol. Gamma-hydroxybutyrate dehydrogenase (NADH) (EC 1.1.1.61), encoded by ECSF_3733.
- H2O + NAD+ + Succinic semialdehyde => 2 H+ + NADH + Succinate in the cytosol. Succinate-semialdehyde dehydrogenase (NAD) (EC 1.2.1.16, 1.2.1.24), encoded by ECSF_1423.
- H2O + NADP+ + Succinic semialdehyde => 2 H+ + NADPH + Succinate in the cytosol. Succinate-semialdehyde dehydrogenase (NADP) (EC 1.2.1.79, 1.2.1.16), encoded by ECSF_2458 or ECSF_1423.
- L-Arginine + Succinyl-CoA => CoA + H+ + N2-Succinyl-L-arginine in the cytosol. Arginine succinyltransferase (EC 2.3.1.109), encoded by ECSF_1608.
- 2 H2O + 2 H+ + N2-Succinyl-L-arginine => CO2 + 2 Ammonium + N2-Succinyl-L-ornithine in the cytosol. Succinylarginine dihydrolase (EC 3.5.3.23), encoded by ECSF_1606.
- H+ + Ornithine => CO2 + Putrescine in the cytosol. Ornithine Decarboxylase (EC 4.1.1.17), encoded by ECSF_2767.
- H2O + L-Prolinylglycine => Glycine + L-Proline in the cytosol. Aminopeptidase (pro-gly), encoded by ECSF_4148 or ECSF_0240 or ECSF_2367 or ECSF_0853.
- L-Arginine + H+ => Agmatine + CO2 in the periplasm. Arginine decarboxylase (EC 4.1.1.19), encoded by ECSF_2737.
- 2 ATP + L-Glutamine + H2O + Bicarbonate => 2 ADP + Carbamoyl phosphate + L-Glutamate + 2 H+ + Phosphate in the cytosol. Carbamoyl-phosphate synthase (glutamine-hydrolysing) (EC 6.3.5.5), encoded by ECSF_0035 and ECSF_0036.

Genes: ECSF_2459, ECSF_1368, ECSF_3820, ECSF_2633, ECSF_0133, ECSF_3818, ECSF_1609, ECSF_3186, ECSF_2735, ECSF_3819, ECSF_0134, ECSF_4148, ECSF_0240, ECSF_2367, ECSF_0853, ECSF_3997, ECSF_2737, ECSF_3821, ECSF_3005, ECSF_1608, ECSF_0035, ECSF_0036, ECSF_0246, ECSF_3733, ECSF_0245, ECSF_2819, ECSF_0176, ECSF_4142, ECSF_0920, ECSF_2916, ECSF_1443, ECSF_1606, ECSF_1423, ECSF_2458, ECSF_2767, ECSF_1605, ECSF_1607, ECSF_0347, ECSF_3915